Organism: Homo sapiens
Source: OmniPath curated transcription factor targets

Targets, with the resources that list them (3):
- NANOGP1 (Nanog homeobox pseudogene 1): KEGG
- NANOGP8 (Nanog homeobox retrogene P8): KEGG
- SOX2 (SRY-box transcription factor 2): KEGG

Transcription factor: SLC22A3 (solute carrier family 22 member 3)
